L-tryptophan biosynthesis in Thermococcus kodakarensis (strain ATCC BAA-918 / JCM 12380 / KOD1) (Pyrococcus kodakaraensis (strain KOD1))

Class: Amino-acid biosynthesis

Sub-pathway: L-tryptophan from chorismate
Step 1 of 5: Anthranilate synthase component 1, gene trpE (TK0254), UniProt Q9YGB3, EC 4.1.3.27
  chorismate + L-glutamine = anthranilate + pyruvate + L-glutamate + H(+) [RHEA:21732]
  Cofactors: Mg(2+)
  Regulation: Feedback inhibited by tryptophan.
  Function: Part of a heterotetrameric complex that catalyzes the two-step biosynthesis of anthranilate, an intermediate in the biosynthesis of L-tryptophan. In the first step, the glutamine-binding beta subunit (TrpG) of anthranilate synthase (AS) provides the glutamine amidotransferase activity which generates ammonia as a substrate that, along with chorismate, is used in the second step, catalyzed by the large alpha subunit of AS (TrpE) to produce anthranilate. In the absence of TrpG, TrpE can synthesize anthranilate directly from chorismate and high concentrations of ammonia (By similarity).
Step 1 of 5: Anthranilate synthase component 2, gene trpG (TK0255), UniProt Q9YGB2, EC 4.1.3.27
  chorismate + L-glutamine = anthranilate + pyruvate + L-glutamate + H(+) [RHEA:21732]
Step 2 of 5: Anthranilate phosphoribosyltransferase, gene trpD (TK0253), UniProt Q9YGB4, EC 2.4.2.18
  N-(5-phospho-beta-D-ribosyl)anthranilate + diphosphate = 5-phospho-alpha-D-ribose 1-diphosphate + anthranilate [RHEA:11768]
  Cofactors: Mg(2+)
  Function: Catalyzes the transfer of the phosphoribosyl group of 5-phosphorylribose-1-pyrophosphate (PRPP) to anthranilate to yield N-(5'-phosphoribosyl)-anthranilate (PRA).
  Evidence for the pathway: by sequence model
Step 3 of 5: N-(5'-phosphoribosyl)anthranilate isomerase, gene trpF (TK0256), UniProt Q9YGB1, EC 5.3.1.24
  N-(5-phospho-beta-D-ribosyl)anthranilate = 1-(2-carboxyphenylamino)-1-deoxy-D-ribulose 5-phosphate [RHEA:21540]
Step 4 of 5: Indole-3-glycerol phosphate synthase, gene trpC (TK0252), UniProt Q9YGB5, EC 4.1.1.48
  1-(2-carboxyphenylamino)-1-deoxy-D-ribulose 5-phosphate + H(+) = (1S,2R)-1-C-(indol-3-yl)glycerol 3-phosphate + CO2 + H2O [RHEA:23476]
Step 5 of 5: Tryptophan synthase alpha chain, gene trpA (TK0258), UniProt Q9YGA9, EC 4.2.1.20
  (1S,2R)-1-C-(indol-3-yl)glycerol 3-phosphate + L-serine = D-glyceraldehyde 3-phosphate + L-tryptophan + H2O [RHEA:10532]
  Function: The alpha subunit is responsible for the aldol cleavage of indoleglycerol phosphate to indole and glyceraldehyde 3-phosphate.
  Evidence for the pathway: by sequence model
Step 5 of 5: Tryptophan synthase beta chain 1, gene trpB1 (TK0257), UniProt Q9YGB0, EC 4.2.1.20
  (1S,2R)-1-C-(indol-3-yl)glycerol 3-phosphate + L-serine = D-glyceraldehyde 3-phosphate + L-tryptophan + H2O [RHEA:10532]
  Cofactors: pyridoxal 5'-phosphate
  Evidence for the pathway: by sequence model
Step 5 of 5: Tryptophan synthase beta chain 2, gene trpB2 (TK1442), UniProt Q5JDJ1, EC 4.2.1.20
  (1S,2R)-1-C-(indol-3-yl)glycerol 3-phosphate + L-serine = D-glyceraldehyde 3-phosphate + L-tryptophan + H2O [RHEA:10532]
  Cofactors: pyridoxal 5'-phosphate
  Evidence for the pathway: by sequence model
